Defective ACY1 causes encephalopathy

Organism: Homo sapiens
Source: Reactome R-HSA-5579007

Part of: Metabolic disorders of biological oxidation enzymes

Aminoacylase 1 (ACY1) is a cytosolic, homodimeric zinc-binding metalloenzyme with a wide range of tissue expression. It hydrolyses acylated L-amino acids (except L-aspartate) into L-amino acids and an acyl group. It can also hydrolyse N-acetylcysteine-S-conjugates. Defects in ACY1 can cause aminoacylase-1 deficiency (ACY1D; MIM:609924) resulting in encephalopathy, delay in psychomotor development, seizures and increased urinary excretion of several N-acetylated amino acids (Sass et al. 2006, Sass et al. 2007).
References, PMID: 16465618, 17562838

Steps:

Step 1. Defective ACY1 does not hydrolyse mercapturic acids
Cytosolic aminocyclases 1 and 3 (ACY1,3) can hydrolyse N-acylated amino acids and N-acylcysteine-S-conjugates (Lindner et al. 2003). They are functional as dimers and utilise zinc as a cofactor. Defects in ACY1 can cause aminoacylase 1 deficiency (ACY1D; MIM:609924), leading to acute encephalopathy, seizures, impaired psychomotor development and increased urinary excretion of several N-acetylated amino acids. The missense mutation R353C is associated with recessive loss-of-function phenotype and is the most common cause of enzyme deficiency (Sass et al. 2006, Sass et al. 2007).
Failed reaction: it does not take place, and no products form. Normal inputs: H2O + AFXBO-NAC,AFNBO-NAC
Location: cytosol
Defective catalyst: ACY1 mutants:Zn2+ dimer, lacking its normal aminoacylase activity (EC 3.5.1.14)
Where:
  AFXBO-NAC,AFNBO-NAC = any of AFNBO-NAC, AFXBO-NAC
  AFNBO-NAC = Aflatoxin B1 endo-N-acetylcysteine conjugate
  AFXBO-NAC = Aflatoxin B1 exo-N-acetylcysteine conjugate
  ACY1 mutants:Zn2+ dimer = complex of 2 ACY1 mutants, 2 Zn2+
  ACY1 mutants = any of ACY1 E233D, ACY1 P369Hfs*47, ACY1 R197W, ACY1 R353C, ACY1 R393H
  ACY1 P369Hfs*47: with Replacement of residues 369 to 414 by HLCCCTTTMNGCMRLCSSVGWTYIHACCLPLPVCLPCPVTAEPWNS
References, PMID: 12933810, 16465618, 17562838

Genes (1): ACY1